S-adenosyl-L-methionine biosynthesis in Mycobacterium tuberculosis (strain CDC 1551 / Oshkosh)

Class: Amino-acid biosynthesis

Sub-pathway: S-adenosyl-L-methionine from L-methionine
Step 1 of 1: S-adenosylmethionine synthase, gene metK (MT1437), UniProt P9WGV0, EC 2.5.1.6
  L-methionine + ATP + H2O = S-adenosyl-L-methionine + phosphate + diphosphate [RHEA:21080]
  Cofactors: Mg(2+), K(+)
  Location: Cytoplasm
  Evidence for the pathway: by sequence model
